Organism: Saccharomyces cerevisiae S288C

Components:
1. MMS21 (E3 SUMO-protein ligase MMS21, UniProt P38632)
2. KRE29 (DNA repair protein KRE29, UniProt P40026)
3. NSE4 (Non-structural maintenance of chromosome element 4, UniProt P43124)
4. NSE5 (Non-structural maintenance of chromosome element 5, UniProt Q03718)
5. NSE3 (Non-structural maintenance of chromosome element 3, UniProt Q05541)
6. NSE1 (Non-structural maintenance of chromosomes element 1, UniProt Q07913)
7. SMC5 (Structural maintenance of chromosomes protein 5, UniProt Q08204)
8. SMC6 (Structural maintenance of chromosomes protein 6, UniProt Q12749)

EC: 2.3.2.27
PDB structures: 8HQS, 8T8F, 3HTK, 7QCD, 7YLM, 7YQH
EMDB maps: EMD-41098, EMD-34953, EMD-13895, EMD-33914, EMD-34025
Evidence: physical interaction evidence used in manual assertion (ECO:0000353); intact:EBI-853311

Complex: SMC5-SMC6 SUMO ligase complex
Complex Portal accession: CPX-1364
Also called: Resolvin complex

SUMO ligase complex with a role in homologous recombination (HR) and replication. Required for chromosome segregation at repetitive sequences. Localizes to repetitive elements such as the rDNA and telomeres where is is thought to promote and resolve HR-dependent intermediates using ATP-hydrolysis to symmetrically reel DNA into loops. Also required for telomere maintenance during replication and telomere elongation and for SUMOylating components of the replisome, such as MCM2 (P29469) and the POL2 (P21951) subunit of the DNA polymerase epsilon complex (CPX-2110), which is important for replication fork progression in the presence of DNA-damaging agents.

Properties: NSE1 and NSE3 bind to NSE4 to form a heterotrimer, which in turn interacts with the ATPase head domain generated by the N- and C-termini of SMC5 and SMC6. NSE3 is a MAGE (melanoma-associated antigen gene) domain containing protein that is important for loading the complex onto chromatin. NSE5 and NSE6 form an obligate heterodimer which is believed to promote loading of the SMC5-\smc6 complex onto chromatin

Gene Ontology: double-strand break repair via homologous recombination (GO:0000724); chromosome, telomeric region (GO:0000781); regulation of telomere maintenance (GO:0032204); chromatin looping (GO:0140588); SUMO transferase activity (GO:0019789); Smc5-Smc6 complex (GO:0030915)